RHEA:42996: cembrene A synthase

Enzyme classification: EC 4.2.3.150, cembrene A synthase
Equation: (2E,6E,10E)-geranylgeranyl diphosphate = (R)-cembrene A + diphosphate
Left side:
- (2E,6E,10E)-geranylgeranyl diphosphate [2-trans,6-trans,10-trans-geranylgeranyl diphosphate(3−)]: CHEBI:58756; formula C20H33O7P2, charge -3; SMILES CC(C)=CCC/C(C)=C/CC/C(C)=C/CC/C(C)=C/COP(=O)([O-])OP(=O)([O-])[O-]
Right side:
- (R)-cembrene A: CHEBI:82800; formula C20H32, charge 0; SMILES C=C(C)[C@H]1C/C=C(\C)CC/C=C(\C)CC/C=C(\C)CC1
- diphosphate [diphosphate(3−)]: CHEBI:33019; formula HO7P2, charge -3; SMILES O=P([O-])([O-])OP(=O)([O-])O
Reaction SMILES (left to right): CC(C)=CCC/C(C)=C/CC/C(C)=C/CC/C(C)=C/COP(=O)([O-])OP(=O)([O-])[O-]>>C=C(C)[C@H]1C/C=C(\C)CC/C=C(\C)CC/C=C(\C)CC1.O=P([O-])([O-])OP(=O)([O-])O
Status: approved, chemically balanced.
Cross-references: MetaCyc RXN-15707; KEGG R10898

Enzymes curated in Swiss-Prot (1 proteins, 1 organisms):
- Streptomyces sp: dtcycB, Diterpene cyclase DtcycB (M1VDX3; experimental; PMID:23386483)

Literature: PMID:23386483
